Organism: Mus musculus

Receptors in cell-cell communication lists:
- Egfr (Epidermal growth factor receptor): listed by Cain 2020, LIANA mouse consensus, OmniPath ligrecextra, Skelly 2018; PMID 32196115
- Nrcam (Neuronal cell adhesion molecule): listed by Cain 2020, LIANA mouse consensus, OmniPath ligrecextra, Skelly 2018; PMID 32196115

Ligand: Bcan
Protein name: Brevican core protein